SoxY-Thiocysteine-S-Sulfate (cpd36389) in ModelSEED biochemistry

formula C3H5NO4R2S4, charge 0; SMILES *[NH2+][C@@H](CSSSS(=O)(=O)[O-])C(*)=O

Synonyms: a [SoxY protein]-S-(2-sulfodisulfanyl)-L-cysteine; a [SoxY protein]-L-cysteine-S-thioperoxosulfonate; an S-(2-sulfodisulfanyl)-L-cysteine residue

MetaCyc SoxY-Thiocysteine-S-Sulfate; ChEBI 140664

Formed in:
- H2S2O3 + C15812 + 2 Cytochromes-C-Oxidized <=> 2 H+ + 2 Cytochromes-C-Reduced + SoxY-Thiocysteine-S-Sulfate (rxn44982, EC 2.8.5.2)
Consumed in:
- H2O + SoxY-Thiocysteine-S-Sulfate <=> Sulfate + H+ + SoxY-S-S-Thiocysteine (rxn47973)